Cuprizone
Mus musculus, Comparative Toxicogenomics Database, MeSH D003471

Cuprizone results in increased expression of mRNA:
- B2m, Cdkn1a, Gadd45a, Lyz2, Tnf, Trp53 (PMID 18550754)
- Abhd12, Abhd6, Cnr2, Mgll (PMID 30075103)
- Cd68, Il1b, Lamp1 (PMID 30468814)
- Gfap, Igf1 (PMID 19031445)

Cuprizone results in increased expression of protein:
- Abhd12, Abhd6, Cnr1 (PMID 30075103)
- Aif1, Gfap, S100b (PMID 30468814)
- Mt1, Mt2 (PMID 15971002)
- Rela, Tnf (PMID 29864483)
- Axl (PMID 39586379)
- Kcnj10 (PMID 24070676)
- Trp53 (PMID 18550754)

Cuprizone results in decreased expression of mRNA:
- Mbp, Plp1 (PMID 19031445)
- Olig2, Sirt1 (PMID 29864483)
- Mog (PMID 30075103)

Cuprizone results in increased expression of:
- Ccl2, Cxcl10, Il6, Tnf (PMID 39586379)

Cuprizone results in decreased expression of:
- Il10, Tgfb1 (PMID 39586379)

Cuprizone results in increased expression of protein modified form:
- Jak2, Stat3 (PMID 29864483)

Cuprizone affects the expression of mRNA:
- Cnr1 (PMID 30075103)

Cuprizone results in decreased expression of protein:
- Mbp (PMID 18938062)

Cuprizone results in decreased activity of protein:
- Sod1 (PMID 18938062)

Interactions in context:
- Curcumin inhibits the reaction [Cuprizone results in increased expression of AXL protein] (PMID 39586379)
- Curcumin inhibits the reaction [Cuprizone results in increased expression of CCL2] (PMID 39586379)
- Genistein inhibits the reaction [Cuprizone results in increased expression of CD68 mRNA] (PMID 30468814)
- Curcumin inhibits the reaction [Cuprizone results in increased expression of CXCL10] (PMID 39586379)
- Curcumin inhibits the reaction [Cuprizone results in increased expression of GFAP protein] (PMID 39586379)
- [Estradiol co-treated with Progesterone] promotes the reaction [Cuprizone results in increased expression of GFAP mRNA] (PMID 19031445)
- [Estradiol co-treated with Progesterone] promotes the reaction [Cuprizone results in increased expression of IGF1 mRNA] (PMID 19031445)
- Curcumin inhibits the reaction [Cuprizone results in decreased expression of IL10] (PMID 39586379)
- Curcumin inhibits the reaction [Cuprizone results in increased expression of IL6] (PMID 39586379)
- Linagliptin inhibits the reaction [Cuprizone results in increased expression of JAK2 protein modified form] (PMID 29864483)
- Genistein inhibits the reaction [Cuprizone results in increased expression of LAMP1 mRNA] (PMID 30468814)
- Curcumin inhibits the reaction [Cuprizone results in decreased expression of MBP protein] (PMID 39586379)
- Genistein inhibits the reaction [Cuprizone results in decreased expression of MBP mRNA] (PMID 30468814)
- Genistein inhibits the reaction [Cuprizone results in decreased expression of MBP protein] (PMID 30468814)
- Linagliptin inhibits the reaction [Cuprizone results in decreased expression of MBP mRNA] (PMID 29864483)
- [Progesterone co-treated with Estradiol] inhibits the reaction [Cuprizone results in decreased expression of MBP mRNA] (PMID 19031445)
- Quetiapine Fumarate inhibits the reaction [Cuprizone results in decreased activity of MBP protein] (PMID 18938062)
- Genistein inhibits the reaction [Cuprizone results in decreased expression of MOG mRNA] (PMID 30468814)
- Linagliptin inhibits the reaction [Cuprizone results in decreased expression of OLIG2 mRNA] (PMID 29864483)
- [Estradiol co-treated with Progesterone co-treated with Cuprizone] results in increased expression of PDGFRA mRNA (PMID 19031445)
- Linagliptin inhibits the reaction [Cuprizone results in decreased expression of PLP1 mRNA] (PMID 29864483)
- [Progesterone co-treated with Estradiol] inhibits the reaction [Cuprizone results in decreased expression of PLP1 mRNA] (PMID 19031445)
- Linagliptin inhibits the reaction [Cuprizone results in increased expression of RELA protein] (PMID 29864483)
- Linagliptin inhibits the reaction [Cuprizone results in decreased expression of SIRT1 mRNA] (PMID 29864483)
- Quetiapine Fumarate inhibits the reaction [Cuprizone results in decreased activity of SOD1 protein] (PMID 18938062)
- Linagliptin inhibits the reaction [Cuprizone results in increased expression of STAT3 protein modified form] (PMID 29864483)
- Curcumin inhibits the reaction [Cuprizone results in decreased expression of TGFB1] (PMID 39586379)
- Curcumin inhibits the reaction [Cuprizone results in increased expression of TNF] (PMID 39586379)
- Linagliptin inhibits the reaction [Cuprizone results in increased expression of TNF protein] (PMID 29864483)
- TRP53 protein mutant form results in decreased susceptibility to Cuprizone (PMID 18550754)

Effects on cell and tissue processes:
- [Cuprizone results in increased negative regulation of peptidyl-threonine phosphorylation] which results in decreased AMP-activated protein kinase activity, in Brain (PMID 29864483)
- Linagliptin inhibits the reaction [[Cuprizone results in increased negative regulation of peptidyl-threonine phosphorylation] which results in decreased AMP-activated protein kinase activity], in Brain (PMID 29864483)
- Cuprizone results in increased astrocyte activation, in Brain, Astrocytes (PMID 24070676)
- Cuprizone results in increased astrocyte cell migration, in Corpus Callosum, Microglia (PMID 30075103)
- [Cuprizone results in increased inflammatory response] which affects astrocyte cell migration, in Corpus Callosum, Microglia (PMID 30075103)
- KT182 inhibits the reaction [Cuprizone results in increased astrocyte cell migration], in Corpus Callosum, Microglia (PMID 30075103)
- KT182 inhibits the reaction [[Cuprizone results in increased inflammatory response] which affects astrocyte cell migration], in Corpus Callosum, Microglia (PMID 30075103)
- Genistein inhibits the reaction [Cuprizone results in increased cell death], in Hippocampus, Oligodendroglia (PMID 30468814)
- Cuprizone results in increased cell migration, in Corpus Callosum, Oligodendrocyte Precursor Cells (PMID 30075103)
- [Cuprizone results in increased inflammatory response] which affects cell migration, in Corpus Callosum, Oligodendrocyte Precursor Cells (PMID 30075103)
- Cuprizone results in decreased cell population proliferation, in Corpus Callosum, Oligodendroglia (PMID 30468814)
- Cuprizone results in decreased cell population proliferation, in CA1 Region, Hippocampal, Oligodendroglia (PMID 30468814)
- Cuprizone results in increased cell population proliferation, in Hippocampus, Microglia (PMID 30468814)
- Cuprizone results in increased cell population proliferation, in Corpus Callosum, Oligodendrocyte Precursor Cells (PMID 30468814)
- Cuprizone results in increased cell population proliferation, in Astrocytes (PMID 39586379)
- Cuprizone results in decreased central nervous system myelin maintenance, in Corpus Callosum (PMID 29864483)
- Linagliptin inhibits the reaction [Cuprizone results in decreased central nervous system myelin maintenance], in Corpus Callosum (PMID 29864483)
- Cuprizone affects endocannabinoid signaling pathway, in Brain (PMID 30075103)
- [Cuprizone affects endocannabinoid signaling pathway] which results in decreased abundance of anandamide, in Brain (PMID 30075103)
- Cuprizone affects ethanolamine metabolic process, in Brain (PMID 30075103)
- [Cuprizone affects ethanolamine metabolic process] which results in decreased abundance of palmidrol, in Brain (PMID 30075103)
- Cuprizone results in increased glutathione metabolic process, in Brain (PMID 29864483)
- [Cuprizone results in increased glutathione metabolic process] which results in decreased abundance of Glutathione, in Brain (PMID 29864483)
- Linagliptin inhibits the reaction [Cuprizone results in increased glutathione metabolic process], in Brain (PMID 29864483)
- Linagliptin inhibits the reaction [[Cuprizone results in increased glutathione metabolic process] which results in decreased abundance of Glutathione], in Brain (PMID 29864483)
- Cuprizone results in increased inflammatory response, in Corpus Callosum (PMID 30075103)
- [Cuprizone results in increased inflammatory response] which results in increased microglial cell migration, in Corpus Callosum, Microglia (PMID 30075103)
- KT182 affects the reaction [Cuprizone results in increased inflammatory response], in Corpus Callosum (PMID 30075103)
- KT182 inhibits the reaction [[Cuprizone results in increased inflammatory response] which results in increased microglial cell migration], in Corpus Callosum, Microglia (PMID 30075103)
- Cuprizone results in increased lipid oxidation, in Brain (PMID 29864483)
- [Cuprizone results in increased lipid oxidation] which results in increased abundance of Thiobarbituric Acid Reactive Substances, in Brain (PMID 29864483)
- Linagliptin inhibits the reaction [Cuprizone results in increased lipid oxidation], in Brain (PMID 29864483)
- Linagliptin inhibits the reaction [[Cuprizone results in increased lipid oxidation] which results in increased abundance of Thiobarbituric Acid Reactive Substances], in Brain (PMID 29864483)
- Cuprizone results in decreased locomotory exploration behavior (PMID 39586379)
- Curcumin inhibits the reaction [Cuprizone results in decreased locomotory exploration behavior] (PMID 39586379)
- Cuprizone results in increased microglial cell migration, in Corpus Callosum, Microglia (PMID 30075103)
- KT182 inhibits the reaction [Cuprizone results in increased microglial cell migration], in Corpus Callosum, Microglia (PMID 30075103)
- Cuprizone results in decreased myelination, in Corpus Callosum (PMID 30075103, 30468814, 39586379)
- Cuprizone results in decreased myelination, in CA1 Region, Hippocampal (PMID 30468814)
- Curcumin inhibits the reaction [Cuprizone results in decreased myelination], in Corpus Callosum (PMID 39586379)
- Genistein inhibits the reaction [Cuprizone results in decreased myelination], in CA1 Region, Hippocampal (PMID 30468814)
- KT182 inhibits the reaction [Cuprizone results in decreased myelination], in Corpus Callosum (PMID 30075103)
- Cuprizone results in increased negative regulation of peptidyl-threonine phosphorylation, in Brain (PMID 29864483)
- Linagliptin inhibits the reaction [Cuprizone results in increased negative regulation of peptidyl-threonine phosphorylation], in Brain (PMID 29864483)
- Cuprizone results in increased positive regulation of microglial cell activation, in Brain, Microglia (PMID 24070676)
- Cuprizone results in decreased response to environmental enrichment (PMID 39586379)
- Curcumin inhibits the reaction [Cuprizone results in decreased response to environmental enrichment] (PMID 39586379)
- Cuprizone affects short-term memory (PMID 39586379)
- Curcumin inhibits the reaction [Cuprizone affects short-term memory] (PMID 39586379)
